# Ezogabine (USAN)
KEGG drug D09569
Also called: Retigabine (INN); Potiga (TN)

## Properties
* Formula: C16H18FN3O2
* Exact mass: 303.1383
* Mol weight: 303.33

## Efficacy
* Antiepileptic

## Pathways of the targets
* Cholinergic synapse (hsa04725)

## Interactions
* Transporter inhibition: SLC22A8, ABCB1

## Class
* Neuropsychiatric agent
* DG03199  Antiepileptic agent
* DG02037  GABA mimetic antiepileptic
* Transporter inhibitor
* DG01622  ABCB1 inhibitor
* DG02866  SLC22A8 inhibitor

## Classification
* Anatomical Therapeutic Chemical (ATC) classification > N NERVOUS SYSTEM > N03 ANTIEPILEPTICS > N03A ANTIEPILEPTICS > N03AX Other antiepileptics > N03AX21 Retigabine
* USP drug classification > Anticonvulsants > Anticonvulsants, Other > Ezogabine
* Drug groups > Neuropsychiatric agent > DG03199  Antiepileptic agent > DG02037  GABA mimetic antiepileptic
* Drug groups > Transporter inhibitor > DG01622  ABCB1 inhibitor
* Drug groups > Transporter inhibitor > DG02866  SLC22A8 inhibitor
* Target-based classification of drugs > Ion channels > Voltage-gated ion channels > Potassium channels > KCNQ
* New drug approvals in the USA [br08319.html] > New molecular entities and new therapeutic biological products
* New drug approvals in Europe [br08329.html] > European public assessment reports (EPAR) authorised medicine
* New drug approvals in the USA, Europe and Japan [br08328.html] > Approval dates by FDA, EMA and PMDA
* Drug metabolizing enzymes and transporters [br08309.html] > Drug transporters

## Comment
* Adjunctive therapy for partial onset seizures
* Same as: C13826
* ATC code: N03AX21

## Cross-references
* CAS: 150812-12-7
* PubChem: 124490309
* ChEBI: 68584
* PDB-CCD: FBX[PDBj]
* LigandBox: D09569
